Reaction: [protein]-S-sulfanyl-L-cysteine:sulfoacetaldehyde sulfurtransferase
KEGG reaction R09153

[Equation]
[Protein]-S-sulfanyl-L-cysteine + Sulfoacetaldehyde + 4 Reduced ferredoxin + 4 H+ <=> [Protein]-L-cysteine + Coenzyme M + 4 Oxidized ferredoxin

[Compounds]
Sulfoacetaldehyde (C00593, C2H4O4S)
Coenzyme M (C03576, C2H6O3S2)

[Substrate-product pairs]
[Protein]-L-cysteine / [Protein]-S-sulfanyl-L-cysteine (RC02313)
Sulfoacetaldehyde / Coenzyme M (RC02444)

[Pathways]
Methane metabolism (map00680)
Metabolic pathways (map01100)
Microbial metabolism in diverse environments (map01120)
Biosynthesis of cofactors (map01240)

[Modules]
Coenzyme M biosynthesis (M00358)

[Enzymes]
sulfoacetaldehyde sulfurtransferase (EC 2.8.1.17)

[Orthologs]
sulfoacetaldehyde sulfurtransferase (comF, K28715)
